Pathway figure: Targeting alterations in the RAF-MEK pathway
Paper: Targeting alterations in the RAF-MEK pathway. Rona Yaeger, et al. Cancer Discov. ;9(3):329-341. PMC6397699, F3

Caption: Schema showing physiologic MAPK signaling (left panel) or signaling in cells with MEK mutants. RAF-independent MEK mutants strongly activate ERK and induce negative feedback regulation of upstream signaling. These mutants are able to auto-phosphorylate the key regulatory sites S218 and S222 on MEK in cis. RAF-regulated MEK mutants exhibit some independent kinase activity, but this activity can be increased further in the presence of activated RAF, augmenting signaling from RAF. They do not activate ERK signaling to the same degree as the RAF-independent MEK mutants and therefore exhibit more modest feedback inhibition of upstream signaling. RAF-dependent mutants increase ERK activation only in the setting of active RAF; they bind more tightly to RAF, augmenting ERK activation. They modestly activate ERK and lead to minimal feedback inhibition of upstream signaling and often co-occur with upstream, activating alterations.
